Prkcq (MGI:MGI:97601)
Organism: Mus musculus
Type: Gene Ontology causal activity model

Annotated activities:
- Prkcq has diacylglycerol-dependent serine/threonine kinase activity [direct assay: PMID 12618484]
- Prkcq acts causally upstream of or within positive regulation of DNA-templated transcription [sequence alignment: PMID 15790681]
- Prkcq acts causally upstream of or within protein phosphorylation [direct assay: PMID 12618484]
- Prkcq acts causally upstream of or within intracellular signal transduction (occurs in CD4-positive, alpha-beta T cell) [mutant phenotype: PMID 12867038]
- Prkcq acts causally upstream of or within positive regulation of interleukin-2 production [mutant phenotype: PMID 12867038]
- Prkcq acts causally upstream of or within positive regulation of T cell proliferation [mutant phenotype: PMID 12867038]
- Prkcq acts causally upstream of or within positive regulation of T cell activation [mutant phenotype: PMID 12867038]
Other statements:
- Prkcq (located in cytoplasm (part of CD4-positive, alpha-beta T cell)) [direct assay: PMID 12867038]
- Prkcq (located in cytoplasm) [direct assay: PMID 12618484]
- Prkcq (located in immunological synapse (part of CD4-positive, alpha-beta T cell)) [direct assay: PMID 12867038]
- Prkcq (located in immunological synapse (part of T cell)) [direct assay: PMID 11728336]
- Prkcq (located in immunological synapse (part of T-helper 1 cell)) [direct assay: PMID 15128768]
- Prkcq (located in immunological synapse) [direct assay: PMID 23793062]
- Prkcq (located in plasma membrane (part of CD4-positive, alpha-beta T cell)) [direct assay: PMID 12867038]
- Prkcq (located in plasma membrane) [direct assay: PMID 12618484]